# Protein-tyrosine phosphatase
Organism: Homo sapiens
Source: UniProt family, family

Members (93):
CDC14A, CDC14B, CDC14C, CDKN3, DUSP1, DUSP10, DUSP11, DUSP12, DUSP13A, DUSP13B, DUSP14, DUSP15, DUSP16, DUSP18, DUSP19, DUSP2, DUSP21, DUSP22, DUSP23, DUSP26, DUSP28, DUSP29, DUSP3, DUSP4, DUSP5, DUSP6, DUSP7, DUSP8, DUSP9, EPM2A, MTM1, MTMR1, MTMR10, MTMR11, MTMR12, MTMR14, MTMR2, MTMR3, MTMR4, MTMR6, MTMR7, MTMR8, MTMR9, PTP4A1, PTP4A2, PTP4A3, PTPDC1, PTPMT1, PTPN1, PTPN11
PTPN12, PTPN13, PTPN14, PTPN18, PTPN2, PTPN20, PTPN21, PTPN22, PTPN23, PTPN3, PTPN4, PTPN5, PTPN6, PTPN7, PTPN9, PTPRA, PTPRB, PTPRC, PTPRD, PTPRE, PTPRF, PTPRG, PTPRH, PTPRJ, PTPRK, PTPRM, PTPRN, PTPRN2, PTPRO, PTPRQ, PTPRR, PTPRS, PTPRT, PTPRU, PTPRZ1, SBF1, SBF2, SSH1, SSH2, SSH3, STYX, STYXL1, STYXL2